Phosphates
Salmo salar, Comparative Toxicogenomics Database, MeSH D010710

Effects on cell and tissue processes:
- [Dichlorodiphenyl Dichloroethylene affects oxidative phosphorylation] which results in increased abundance of Phosphates, in Hepatocytes, Cells, Cultured (PMID 29148584)
